Relations of Homo sapiens Selenomethionine se-oxide in Recon X, through Pathway Commons
The pairs below are inferred automatically from reactions and complexes. Any citations are for those, not for the pair itself.

Selenomethionine se-oxide is produced from selenomethionine.